Pathway figure: Schematic overview of the metabolic connection of the Weimberg pathway to the central carbon metabolism of C. glutamicum
Paper: Alone at last! – Heterologous expression of a single gene is sufficient for establishing the five-step Weimberg pathway in Corynebacterium glutamicum. Christian Brüsseler, et al. Metab Eng Commun. 2019 Dec;9:e00090. PMC6475665, F1

Caption: Schematic overview of the metabolic connection of the Weimberg pathway to the central carbon metabolism of C. glutamicum. Endogenous enzymes of C. glutamicum catalyzing reactions of the Weimberg pathway or spontaneous chemical reactions are highlighted in green, whereas the respective heterologous enzymes originating from C. crescentus are highlighted in red. Abbreviations: XylB, xylose dehydrogenase; XylC, d-1,4-xylono lactonase; XylD, d-xylonate dehydratase; XylX, 2-keto-3-deoxy-d-xylonate dehydratase; XylA, α-ketoglutarate semi aldehyde dehydrogenase; IolG, myo-inositol-2-dehydrogenase; KsaD, α-ketoglutarate semialdehyde dehydrogenase; ODHC, α-ketoglutarate dehydrogenase complex. (For interpretation of the references to colour in this figure legend, the reader is referred to the Web version of this article.)
